dpiA regulon
Escherichia coli K-12 MG1655, CoryneRegNet 7

Regulator gene: b0620, DNA-binding transcriptional dual regulator DpiA

Activated targets (10):
- mdh (b3236), malate dehydrogenase: experimental (RegulonDB)
- exuT (b3093), hexuronate transporter: experimental (RegulonDB)
Operon starting at b0619
  - dpiB (b0619), sensor histidine kinase DpiB: site TTTTTAATTAATGTAATTACGAA and GATTTAATTGATTTAATGAATAA and TTTTTTATTTATTTAATGATTTT, experimental (RegulonDB)
  - dpiA (b0620), DNA-binding transcriptional dual regulator DpiA: experimental (RegulonDB)
Operon starting at b0618
  - citC (b0618), citrate lyase synthetase: site AAAATCATTAAATAAATAAAAAA and TTCGTAATTACATTAATTAAAAA and TTATTCATTAAATCAATTAAATC, experimental (RegulonDB)
  - citG (b0613), triphosphoribosyl-dephospho-CoA synthase: experimental (RegulonDB)
  - citD (b0617), citrate lyase acyl carrier protein: experimental (RegulonDB)
  - citE (b0616), citrate lyase beta subunit: experimental (RegulonDB)
  - citF (b0615), citrate lyase alpha subunit: experimental (RegulonDB)
  - citX (b0614), apo-citrate lyase phosphoribosyl-dephospho-CoA transferase: experimental (RegulonDB)

Repressed targets (1):
- appY (b0564), DNA-binding transcriptional activator AppY: experimental (RegulonDB)
